Fes (MGI:MGI:95514)
GO-CAM causal activity model. Organism: Mus musculus.

Annotated activities:
- Fes has microtubule binding [direct assay: PMID 14551201]
- Fes acts causally upstream of or within centrosome cycle [mutant phenotype: PMID 14551201]
- Fes acts causally upstream of or within microtubule bundle formation [direct assay: PMID 14551201]
- Fes has protein kinase activity [direct assay: PMID 12192036]
- Fes has protein tyrosine kinase activity [sequence orthology: PMID 6254060]
Other statements:
- Fes (located in microtubule cytoskeleton) [direct assay: PMID 14551201]